Non enzymatic and Porphyrin and chlorophyll metabolism in Kluyveromyces lactis NRRL Y-1140
Subsystem of OptFlux repository model iOD907, a genome-scale metabolic model of Kluyveromyces lactis NRRL Y-1140. It holds 1 reaction.

1. R03195 C4 (UroporphyrinogenIII+Acceptor<=>UroporphyrinIII+6H++Reducedacceptor)
   C01051_Uroporphyrinogen III_C40H44N4O16 + 3 C00003 NAD+ <-> C02469_Uroporphyrin III_C40H38N4O16 + 3 C00004 NADH + 3 C00080 H+  (mitochondrial)